dexamethasone 21-phosphate
Homo sapiens, Comparative Toxicogenomics Database, MeSH C004180

Dexamethasone 21-phosphate results in increased cleavage of protein:
- PARP1 (PMID 25447644)

Dexamethasone 21-phosphate affects the localization of protein:
- RELA (PMID 17931716)

Interactions in context:
- [dexamethasone 21-phosphate co-treated with Rosiglitazone co-treated with 1-Methyl-3-isobutylxanthine co-treated with INS protein] results in increased expression of and results in increased secretion of ADIPOQ protein (PMID 29782964)
- dexamethasone 21-phosphate inhibits the reaction [IL1B protein promotes the reaction [kallidin, des-Arg(10)- binds to BDKRB1 protein]] (PMID 17931716)
- dexamethasone 21-phosphate inhibits the reaction [TNF protein promotes the reaction [kallidin, des-Arg(10)- binds to BDKRB1 protein]] (PMID 17931716)
- dexamethasone 21-phosphate results in increased cleavage of and results in increased activity of CASP3 protein (PMID 25447644)
- [dexamethasone 21-phosphate co-treated with Rosiglitazone co-treated with 1-Methyl-3-isobutylxanthine co-treated with INS protein] results in increased expression of FABP4 protein (PMID 29782964)
- dexamethasone 21-phosphate inhibits the reaction [IL1B protein affects the localization of RELA protein] (PMID 17931716)
- dexamethasone 21-phosphate results in increased cleavage of and results in increased activity of and affects the localization of SERPINB1 protein modified form (PMID 25447644)

Effects on cell and tissue processes:
- dexamethasone 21-phosphate results in increased positive regulation of apoptotic process, in Dermis, Microvessels, Endothelial Cells, Cell Line, Transformed (PMID 25447644)
- [dexamethasone 21-phosphate co-treated with Rosiglitazone co-treated with 1-Methyl-3-isobutylxanthine co-treated with INS protein] results in increased positive regulation of fat cell differentiation, in Subcutaneous Fat, Stem Cells, Cells, Cultured (PMID 29782964)
- [dexamethasone 21-phosphate co-treated with Rosiglitazone co-treated with 1-Methyl-3-isobutylxanthine co-treated with INS protein] results in increased positive regulation of lipid storage, in Subcutaneous Fat, Stem Cells, Cells, Cultured (PMID 29782964)
- Mifepristone inhibits the reaction [[dexamethasone 21-phosphate co-treated with Rosiglitazone co-treated with 1-Methyl-3-isobutylxanthine co-treated with INS protein] results in increased positive regulation of lipid storage], in Subcutaneous Fat, Stem Cells, Cells, Cultured (PMID 29782964)
